Reaction: NAD+ + cis-4,5-Dihydroxycyclohexa-1(6),2-diene-1,2-dicarboxylate <-> NADH + H+ + 4,5-Dihydroxyphthalate (SABIO-RK)